Guyton Model: Antidiuretic Hormone (CellML model, repository ITISFoundation/osparc-services)

Publication: PMID 4334846

This CellML model has been validated. Due to the differences between procedural code (in this case C-code) and declarative languages (CellML), some aspects of the original model were not able to be encapsulated by the CellML model (such as the damping of variables). This may effect the transient behaviour of the model, however the steady-state behaviour would remain the same. The equations in this file and the steady-state output from the model conform to the results from the MODSIM program.
Arthur Guyton (1919-2003) was an American physiologist who became famous for his 1950s experiments in which he studied the physiology of cardiac output and its relationship with the peripheral circulation. The results of these experiments challenged the conventional wisdom that it was the heart itself that controlled cardiac output. Instead Guyton demonstrated that it was the need of the body tissues for oxygen which was the real regulator of cardiac output. The "Guyton Curves" describe the relationship between right atrial pressures and cardiac output, and they form a foundation for understanding the physiology of circulation.
The Guyton model of fluid, electrolyte, and circulatory regulation is an extensive mathematical model of human circulatory physiology, capable of simulating a variety of experimental conditions, and contains a number of linked subsystems relating to circulation and its neuroendocrine control.
This is a CellML translation of the Guyton model of the regulation of the circulatory system. The complete model consists of separate modules each of which characterise a separate physiological subsystems. The Circulation Dynamics is the primary system, to which other modules/blocks are connected. The other modules characterise the dynamics of the kidney, electrolytes and cell water, thirst and drinking, hormone regulation, autonomic regulation, cardiovascular system etc, and these feedback on the central circulation model. The CellML code in these modules is based on the C code from the programme C-MODSIM created by Dr Jean-Pierre Montani.
This particular CellML model describes antidiuretic hormone and its control functions. This section calculates the control of antidiuretic hormone secretion and also calculates multiplier factors for control of other aspects of circulatory function by antidiuretic hormone. The major factors that are considered to affect the rate of antidiuretic hormone secretion are (1) a feedback effect of osmotic concentration in the extracellular fluids as determined from the concentration of sodium (CNA), and (2) a feedback effect of arterial pressure (PA).
There are several publications referring to the Guyton model. One of these papers is cited below:
Circulation: Overall Regulation, A.C. Guyton, T.G. Coleman, and H.J. Granger, 1972, Annual Review of Physiology , 34, 13-44. PubMed ID: 4334846

Component antidiuretic_hormone
  values: CNA = 142.035 monovalent mEq per litre, PA1 = 103.525 mmHg
Component osmotic_control_of_ADH_secretion
  ADHNA1 = (CNA - CNR) / (142 - CNR)
  ADHNA = {0 if ADHNA1 < 0; otherwise ADHNA1}
Component pressure_control_of_ADH_secretion
  ADHPA = {ADHPUL if PA1 > ADHPUL; otherwise PA1}
  ADHPR = (ADHPUL - ADHPA)^2 * ADHPAM
Component total_ADH_secretion
  ADH1 = ADHNA + ADHPR + ADHINF
  ADH = {0 if ADH1 < 0; otherwise ADH1}
Component ADH_in_blood
  values: ADHC = 1
  d(ADHC)/dtime = (ADH - ADHC) / ADHTC
Component ADH_effect_on_nonrenal_vascular_resistance
  ADHMV1 = ADHVUL - (ADHVUL - 1) / ((ADHVLL - 1) / (ADHVLL - ADHVUL) * (ADHC - 1) + 1)
  ADHMV = {ADHVLL if ADHMV1 < ADHVLL; otherwise ADHMV1}
Component ADH_effect_on_kidney
  ADHMK1 = ADHKUL - (ADHKUL - 1) / ((ADHKLL - 1) / (ADHKLL - ADHKUL) * (ADHC - 1) + 1)
  ADHMK = {ADHKLL if ADHMK1 < ADHKLL; otherwise ADHMK1}
Component parameter_values
  values: CNR = 139 monovalent mEq per litre, ADHPUL = 85 mmHg, ADHPAM = 0.3 per mmHg2, ADHINF = 0, ADHTC = 15 minute, ADHVUL = 2.5, ADHVLL = 0.93617, ADHKLL = 0.2, ADHKUL = 5